Organism: Escherichia coli (strain K12 / MC4100 / BW2952)

Sub-pathway: pyridoxal 5'-phosphate from pyridoxal
Step 1 of 1: Pyridoxine/pyridoxal/pyridoxamine kinase, gene pdxK (BWG_2180), UniProt C4ZVU9, EC 2.7.1.35
  pyridoxal + ATP = pyridoxal 5'-phosphate + ADP + H(+) [RHEA:10224]
  pyridoxine + ATP = pyridoxine 5'-phosphate + ADP + H(+) [RHEA:25108]
  pyridoxamine + ATP = pyridoxamine 5'-phosphate + ADP + H(+) [RHEA:25104]
  Cofactors: Mg(2+)
  Evidence for the pathway: by sequence model

Sub-pathway: pyridoxamine 5'-phosphate from pyridoxamine
Step 1 of 1: Pyridoxine/pyridoxal/pyridoxamine kinase, gene pdxK (BWG_2180), UniProt C4ZVU9, EC 2.7.1.35
  pyridoxal + ATP = pyridoxal 5'-phosphate + ADP + H(+) [RHEA:10224]
  pyridoxine + ATP = pyridoxine 5'-phosphate + ADP + H(+) [RHEA:25108]
  pyridoxamine + ATP = pyridoxamine 5'-phosphate + ADP + H(+) [RHEA:25104]
  Cofactors: Mg(2+)
  Evidence for the pathway: by sequence model

Sub-pathway: pyridoxal 5'-phosphate from pyridoxamine 5'-phosphate
Step 1 of 1: Pyridoxine/pyridoxamine 5'-phosphate oxidase, gene pdxH (BWG_1453), UniProt C4ZYA1, EC 1.4.3.5
  pyridoxamine 5'-phosphate + O2 + H2O = pyridoxal 5'-phosphate + H2O2 + NH4(+) [RHEA:15817]
  pyridoxine 5'-phosphate + O2 = pyridoxal 5'-phosphate + H2O2 [RHEA:15149]
  Cofactors: FMN
  Function: Catalyzes the oxidation of either pyridoxine 5'-phosphate (PNP) or pyridoxamine 5'-phosphate (PMP) into pyridoxal 5'-phosphate (PLP).
  Evidence for the pathway: by sequence model

Sub-pathway: pyridoxine 5'-phosphate from pyridoxine
Step 1 of 1: Pyridoxine/pyridoxal/pyridoxamine kinase, gene pdxK (BWG_2180), UniProt C4ZVU9, EC 2.7.1.35
  pyridoxal + ATP = pyridoxal 5'-phosphate + ADP + H(+) [RHEA:10224]
  pyridoxine + ATP = pyridoxine 5'-phosphate + ADP + H(+) [RHEA:25108]
  pyridoxamine + ATP = pyridoxamine 5'-phosphate + ADP + H(+) [RHEA:25104]
  Cofactors: Mg(2+)
  Evidence for the pathway: by sequence model

Sub-pathway: pyridoxal 5'-phosphate from pyridoxine 5'-phosphate
Step 1 of 1: Pyridoxine/pyridoxamine 5'-phosphate oxidase, gene pdxH (BWG_1453), UniProt C4ZYA1, EC 1.4.3.5
  pyridoxamine 5'-phosphate + O2 + H2O = pyridoxal 5'-phosphate + H2O2 + NH4(+) [RHEA:15817]
  pyridoxine 5'-phosphate + O2 = pyridoxal 5'-phosphate + H2O2 [RHEA:15149]
  Cofactors: FMN
  Function: Catalyzes the oxidation of either pyridoxine 5'-phosphate (PNP) or pyridoxamine 5'-phosphate (PMP) into pyridoxal 5'-phosphate (PLP).
  Evidence for the pathway: by sequence model

Pathway: pyridoxal 5'-phosphate salvage (cofactor metabolism) in Escherichia coli (strain K12 / MC4100 / BW2952).
